Relations of Homo sapiens MIR570HG in Comparative Toxicogenomics Database, through Pathway Commons
This database curates links between chemicals and genes. Its gene-to-gene pairs are inferred by rule, often only because both genes are linked to the same chemical, so the cited papers may not show a direct effect.

MIR570HG has its expression controlled by NOG [PMID 27188386].
MIR570HG is affected by Lactic Acid [PMID 30851411]; butanal [PMID 26079696]; cyclosporin A [PMID 27989131]; dorsomorphin [PMID 27188386]; methylmercury chloride [PMID 28001369]; nickel atom [PMID 24768652, 25583101]; p-chloromercuribenzoic acid [PMID 26272509, 27188386]; temozolomide [PMID 31758290].